Caption: Proposed mechanism of the fluoride inhibition of glucose metabolism in B. dentium. The levels of the metabolites framed by solid lines increased in the presence of fluoride, and the levels of the metabolites framed by broken lines decreased in the presence of fluoride. X mark, a metabolic step inhibited by fluoride; Bold arrowed lines, a proposed bypass pathway for acetate production; AK, acetate kinase; GDH, glyceraldehyde 3-phosphate dehydrogenase; GK, glucokinase; PGM, phosphoglycerate mutase; LDH, lactate dehydrogenase; PGK, phosphoglycerate kinase; PFL, pyruvate formate-lyase; PK, pyruvate kinase; TK, transketolase; FPPK, fructose 6-phosphate phosphoketolase; CoA, coenzyme A.
Paper: Acidogenic Potential of Oral Bifidobacterium and Its High Fluoride Tolerance. Ayumi Manome, et al. Front Microbiol. 2019;10:1099. PMC6532017, F5
Pathway figure: Proposed mechanism of the fluoride inhibition of glucose metabolism in B
